cap-independent translation (IRES-mediated translation)
Signalling relations curated in SPIKE. Organism: Homo sapiens.

Upstream: EIF4G2 activates (+) cap-independent translation [Henis-Korenblit 2000, PMID 10611228]